Escherichia coli K-12 MG1655: enzymatic reactions outside pathways, EC 2.5

Source: EcoCyc

Reactions:
- ferroheme b + (2E,6E)-farnesyl diphosphate + H2O => ferroheme o + diphosphate (EC 2.5.1.141; HEMEOSYN-RXN)
   enzyme: heme O synthase, encoded by cyoE (b0428); cofactors: Mg2+; evidence: experimental, PMID 1336371, 8262927
- 1-chloro-2,4-dinitrobenzene + glutathione => H+ + 2,4-dinitrophenyl-S-glutathione + chloride (EC 2.5.1.18; GST-RXN)
   enzyme: glutathione S-transferase, encoded by yfcF (b2301); inhibited by S-hexyl glutathione; Km glutathione 240 µM, 1-chloro-2,4-dinitrobenzene 1100 µM; kcat 1-chloro-2,4-dinitrobenzene 0.11 /s; evidence: experimental, PMID 17018556
   enzyme: glutathione S-transferase, encoded by gstA (b1635); activated by EDTA; inhibited by Hg2+; Km glutathione 250 µM, 1-chloro-2,4-dinitrobenzene 1500 µM, 1-chloro-2,4-dinitrobenzene 1900 µM, glutathione 300 µM, 1-chloro-2,4-dinitrobenzene 990 µM, glutathione 41 µM; kcat 1-chloro-2,4-dinitrobenzene 13 /s, 1-chloro-2,4-dinitrobenzene 9.1 /s, glutathione 7.7 /s; evidence: experimental, PMID 2185038, 7798255, 18778244. Note: Purification from E. coli B has also been reported [PMID 2553668].
- dimethylallyl diphosphate + an adenosine37 in tRNA => N6-dimethylallyladenosine37 in tRNA + diphosphate (EC 2.5.1.75; RXN0-6274)
   enzyme: tRNA dimethylallyltransferase, encoded by miaA (b4171); cofactors: Mg2+; inhibited by diphosphate, ATP (competitive), ADP (competitive); Km an adenosine37 in tRNA 0.00227 µM, dimethylallyl diphosphate 0.632 µM, dimethylallyl diphosphate 2.2 µM, dimethylallyl diphosphate 3.2 µM; kcat dimethylallyl diphosphate 0.48 /s, an adenosine37 in tRNA 0.39 /s, dimethylallyl diphosphate 0.19 /s; evidence: experimental, PMID 4341485, 3045085, 9012675, 9148919, 11004538. Note: [PMID 9148919] reported a Km for wild-type tRNAPhe of 2.27 nM, while others report values in the µM range.
- S-adenosyl-L-methionine + a uridine in tRNA => a tRNA 3-(3-amino-3-carboxypropyl)-uridine + S-methyl-5'-thioadenosine + H+ (EC 2.5.1.25; RXN-21179)
   enzyme: tRNA 3-amino-3-carboxypropyltransferase, encoded by tapT (b2583); evidence: experimental, PMID 31804502, 31863583. Note: The activity was first identified in cell extracts from E. coli B [PMID 4597321].
- 2 ATP + 2 cob(II)inamide + a reduced flavoprotein => 2 adenosylcobinamide + 2 PPPi + an oxidized flavoprotein (EC 2.5.1.17; BTUR2-RXN)
   enzyme: cobinamide adenosyltransferase, encoded by btuR (b1270); evidence: computational, PMID 7916712
